Organism: Marinobacter aqueolei
Source: RegPrecise 3
Regulator type: Transcription factor
Regulation mode: repressor
Size: 1 genes in 1 operons
Method: comparative genomics reconstruction; positions are relative to the first gene's start codon

Regulated operons:
- COG2072. Sites: GGTATACAGGTGTCTACT at -104 (score 5.3); GGTATACATGTGTCTACC at -80 (score 5.3). Genes: COG2072 (Maqu_3819): probable flavin-containing monooxygenase, COG2072.

Regulon: FabR2 regulon
Biological process: Fatty acid biosynthesis
Effector: Unsaturated acyl-CoA; Unsaturated acyl-ACP
Regulator family: TetR
Regulator locus tag: Maqu_3820
Regulog: FabR2 - Oceanospirillales/Alteromonadales
